A mathematical model (Saccharomyces cerevisiae)

- function_71(Keq_r_0277, Vmax_r_0277, intracellular, kmp_s_0400r_0277, kmp_s_0469r_0277, kmp_s_0763_br_0277, kmp_s_0899r_0277, kmp_s_1207r_0277, kms_s_0446r_0277, kms_s_0458r_0277, kms_s_0907r_0277, kms_s_1434_br_0277, s_0400, s_0446, s_0458, s_0469, s_0763_b, s_0899, s_0907, s_1207, s_1434_b) = Vmax_r_0277 * (1 / kms_s_0446r_0277)^2 * (1 / kms_s_0458r_0277)^1 * (1 / kms_s_0907r_0277)^1 * (1 / kms_s_1434_br_0277)^1 * (s_0446^2 * s_0458^1 * s_0907^1 * s_1434_b^1 - s_0400^2 * s_0469^1 * s_0763_b^2 * s_0899^1 * s_1207^1 / Keq_r_0277) / ((1 + s_0446 / kms_s_0446r_0277) * (1 + s_0458 / kms_s_0458r_0277) * (1 + s_0907 / kms_s_0907r_0277) * (1 + s_1434_b / kms_s_1434_br_0277) + (1 + s_0400 / kmp_s_0400r_0277) * (1 + s_0469 / kmp_s_0469r_0277) * (1 + s_0763_b / kmp_s_0763_br_0277) * (1 + s_0899 / kmp_s_0899r_0277) * (1 + s_1207 / kmp_s_1207r_0277) - 1) / intracellular
- function_72(Keq_r_0282, Vmax_r_0282, intracellular, kmp_s_1160r_0282, kmp_s_1434_br_0282, kms_s_0801r_0282, s_0801, s_1160, s_1434_b) = Vmax_r_0282 * (1 / kms_s_0801r_0282)^2 * (s_0801^2 - s_1160^1 * s_1434_b^2 / Keq_r_0282) / (1 + s_0801 / kms_s_0801r_0282 + (1 + s_1160 / kmp_s_1160r_0282) * (1 + s_1434_b / kmp_s_1434_br_0282) - 1) / intracellular
- function_73(Keq_r_0284, Vmax_r_0284, intracellular, kmp_s_0485r_0284, kmp_s_0605r_0284, kms_s_0521r_0284, kms_s_0763_br_0284, kms_s_1215r_0284, s_0485, s_0521, s_0605, s_0763_b, s_1215) = Vmax_r_0284 * (1 / kms_s_0521r_0284)^1 * (1 / kms_s_0763_br_0284)^1 * (1 / kms_s_1215r_0284)^1 * (s_0521^1 * s_0763_b^1 * s_1215^1 - s_0485^1 * s_0605^1 / Keq_r_0284) / ((1 + s_0521 / kms_s_0521r_0284) * (1 + s_0763_b / kms_s_0763_br_0284) * (1 + s_1215 / kms_s_1215r_0284) + (1 + s_0485 / kmp_s_0485r_0284) * (1 + s_0605 / kmp_s_0605r_0284) - 1) / intracellular
- function_74(Keq_r_0287, Vmax_r_0287, intracellular, kmp_s_1060r_0287, kmp_s_1091r_0287, kmp_s_1434_br_0287, kms_s_0763_br_0287, kms_s_1080r_0287, kms_s_1096r_0287, kms_s_1160r_0287, s_0763_b, s_1060, s_1080, s_1091, s_1096, s_1160, s_1434_b) = Vmax_r_0287 * (1 / kms_s_0763_br_0287)^1 * (1 / kms_s_1080r_0287)^1 * (1 / kms_s_1096r_0287)^1 * (1 / kms_s_1160r_0287)^1 * (s_0763_b^1 * s_1080^1 * s_1096^1 * s_1160^1 - s_1060^1 * s_1091^1 * s_1434_b^1 / Keq_r_0287) / ((1 + s_0763_b / kms_s_0763_br_0287) * (1 + s_1080 / kms_s_1080r_0287) * (1 + s_1096 / kms_s_1096r_0287) * (1 + s_1160 / kms_s_1160r_0287) + (1 + s_1060 / kmp_s_1060r_0287) * (1 + s_1091 / kmp_s_1091r_0287) * (1 + s_1434_b / kmp_s_1434_br_0287) - 1) / intracellular
- function_75(Keq_r_0290, Vmax_r_0290, intracellular, kmp_s_0514r_0290, kmp_s_0763_br_0290, kmp_s_1080r_0290, kms_s_1325r_0290, kms_s_1355r_0290, s_0514, s_0763_b, s_1080, s_1325, s_1355) = Vmax_r_0290 * (1 / kms_s_1325r_0290)^1 * (1 / kms_s_1355r_0290)^1 * (s_1325^1 * s_1355^1 - s_0514^1 * s_0763_b^1 * s_1080^1 / Keq_r_0290) / ((1 + s_1325 / kms_s_1325r_0290) * (1 + s_1355 / kms_s_1355r_0290) + (1 + s_0514 / kmp_s_0514r_0290) * (1 + s_0763_b / kmp_s_0763_br_0290) * (1 + s_1080 / kmp_s_1080r_0290) - 1) / intracellular
- function_76(Keq_r_0298, Vmax_r_0298, intracellular, kmp_s_0632r_0298, kmp_s_0763_br_0298, kmp_s_1290r_0298, kmp_s_1434_br_0298, kms_s_1160r_0298, kms_s_1293r_0298, kms_s_1447r_0298, s_0632, s_0763_b, s_1160, s_1290, s_1293, s_1434_b, s_1447) = Vmax_r_0298 * (1 / kms_s_1160r_0298)^1 * (1 / kms_s_1293r_0298)^1 * (1 / kms_s_1447r_0298)^1 * (s_1160^1 * s_1293^1 * s_1447^1 - s_0632^1 * s_0763_b^1 * s_1290^1 * s_1434_b^2 / Keq_r_0298) / ((1 + s_1160 / kms_s_1160r_0298) * (1 + s_1293 / kms_s_1293r_0298) * (1 + s_1447 / kms_s_1447r_0298) + (1 + s_0632 / kmp_s_0632r_0298) * (1 + s_0763_b / kmp_s_0763_br_0298) * (1 + s_1290 / kmp_s_1290r_0298) * (1 + s_1434_b / kmp_s_1434_br_0298) - 1) / intracellular
- function_77(Keq_r_0304, Vmax_r_0304, intracellular, kmp_s_1258r_0304, kms_s_0500r_0304, s_0500, s_1258) = Vmax_r_0304 * (1 / kms_s_0500r_0304)^1 * (s_0500^1 - s_1258^1 / Keq_r_0304) / (1 + s_0500 / kms_s_0500r_0304 + 1 + s_1258 / kmp_s_1258r_0304 - 1) / intracellular
- function_78(Keq_r_0306, Vmax_r_0306, intracellular, kmp_s_0500r_0306, kmp_s_1207r_0306, kms_s_0330r_0306, s_0330, s_0500, s_1207) = Vmax_r_0306 * (1 / kms_s_0330r_0306)^1 * (s_0330^1 - s_0500^1 * s_1207^1 / Keq_r_0306) / (1 + s_0330 / kms_s_0330r_0306 + (1 + s_0500 / kmp_s_0500r_0306) * (1 + s_1207 / kmp_s_1207r_0306) - 1) / intracellular
- function_79(Keq_r_0307, Vmax_r_0307, intracellular, kmp_s_0847r_0307, kms_s_0501r_0307, kms_s_1434_br_0307, s_0501, s_0847, s_1434_b) = Vmax_r_0307 * (1 / kms_s_0501r_0307)^1 * (1 / kms_s_1434_br_0307)^1 * (s_0501^1 * s_1434_b^1 - s_0847^1 / Keq_r_0307) / ((1 + s_0501 / kms_s_0501r_0307) * (1 + s_1434_b / kms_s_1434_br_0307) + 1 + s_0847 / kmp_s_0847r_0307 - 1) / intracellular
- function_80(Keq_r_0328, Vmax_r_0328, intracellular, kmp_s_0507r_0328, kmp_s_0514r_0328, kmp_s_0763_br_0328, kms_s_0380r_0328, kms_s_1156r_0328, kms_s_1434_br_0328, s_0380, s_0507, s_0514, s_0763_b, s_1156, s_1434_b) = Vmax_r_0328 * (1 / kms_s_0380r_0328)^1 * (1 / kms_s_1156r_0328)^1 * (1 / kms_s_1434_br_0328)^1 * (s_0380^1 * s_1156^1 * s_1434_b^1 - s_0507^1 * s_0514^1 * s_0763_b^1 / Keq_r_0328) / ((1 + s_0380 / kms_s_0380r_0328) * (1 + s_1156 / kms_s_1156r_0328) * (1 + s_1434_b / kms_s_1434_br_0328) + (1 + s_0507 / kmp_s_0507r_0328) * (1 + s_0514 / kmp_s_0514r_0328) * (1 + s_0763_b / kmp_s_0763_br_0328) - 1) / intracellular
- function_81(Keq_r_0330, Vmax_r_0330, intracellular, kmp_s_0501r_0330, kmp_s_1434_br_0330, kms_s_0507r_0330, s_0501, s_0507, s_1434_b) = Vmax_r_0330 * (1 / kms_s_0507r_0330)^1 * (s_0507^1 - s_0501^1 * s_1434_b^1 / Keq_r_0330) / (1 + s_0507 / kms_s_0507r_0330 + (1 + s_0501 / kmp_s_0501r_0330) * (1 + s_1434_b / kmp_s_1434_br_0330) - 1) / intracellular
- function_82(Keq_r_0336, Vmax_r_0336, intracellular, kmp_s_0400r_0336, kmp_s_0521r_0336, kmp_s_0763_br_0336, kmp_s_1207r_0336, kms_s_0430r_0336, kms_s_0446r_0336, kms_s_1430r_0336, s_0400, s_0430, s_0446, s_0521, s_0763_b, s_1207, s_1430) = Vmax_r_0336 * (1 / kms_s_0430r_0336)^1 * (1 / kms_s_0446r_0336)^1 * (1 / kms_s_1430r_0336)^1 * (s_0430^1 * s_0446^1 * s_1430^1 - s_0400^1 * s_0521^1 * s_0763_b^2 * s_1207^1 / Keq_r_0336) / ((1 + s_0430 / kms_s_0430r_0336) * (1 + s_0446 / kms_s_0446r_0336) * (1 + s_1430 / kms_s_1430r_0336) + (1 + s_0400 / kmp_s_0400r_0336) * (1 + s_0521 / kmp_s_0521r_0336) * (1 + s_0763_b / kmp_s_0763_br_0336) * (1 + s_1207 / kmp_s_1207r_0336) - 1) / intracellular
- function_83(Keq_r_0338, Vmax_r_0338, intracellular, kmp_s_0888r_0338, kmp_s_1434_br_0338, kms_s_0917r_0338, kms_s_0943r_0338, s_0888, s_0917, s_0943, s_1434_b) = Vmax_r_0338 * (1 / kms_s_0917r_0338)^1 * (1 / kms_s_0943r_0338)^1 * (s_0917^1 * s_0943^1 - s_0888^1 * s_1434_b^1 / Keq_r_0338) / ((1 + s_0917 / kms_s_0917r_0338) * (1 + s_0943 / kms_s_0943r_0338) + (1 + s_0888 / kmp_s_0888r_0338) * (1 + s_1434_b / kmp_s_1434_br_0338) - 1) / intracellular
- function_84(Keq_r_0339, Vmax_r_0339, intracellular, kmp_s_0183r_0339, kmp_s_0430r_0339, kmp_s_0889r_0339, kms_s_0888r_0339, kms_s_1434_br_0339, s_0183, s_0430, s_0888, s_0889, s_1434_b) = Vmax_r_0339 * (1 / kms_s_0888r_0339)^1 * (1 / kms_s_1434_br_0339)^1 * (s_0888^1 * s_1434_b^1 - s_0183^1 * s_0430^1 * s_0889^1 / Keq_r_0339) / ((1 + s_0888 / kms_s_0888r_0339) * (1 + s_1434_b / kms_s_1434_br_0339) + (1 + s_0183 / kmp_s_0183r_0339) * (1 + s_0430 / kmp_s_0430r_0339) * (1 + s_0889 / kmp_s_0889r_0339) - 1) / intracellular
- function_85(Keq_r_0340, Vmax_r_0340, intracellular, kmp_s_0369r_0340, kmp_s_0763_br_0340, kmp_s_0888r_0340, kms_s_0889r_0340, kms_s_1117r_0340, s_0369, s_0763_b, s_0888, s_0889, s_1117) = Vmax_r_0340 * (1 / kms_s_0889r_0340)^1 * (1 / kms_s_1117r_0340)^1 * (s_0889^1 * s_1117^1 - s_0369^1 * s_0763_b^1 * s_0888^1 / Keq_r_0340) / ((1 + s_0889 / kms_s_0889r_0340) * (1 + s_1117 / kms_s_1117r_0340) + (1 + s_0369 / kmp_s_0369r_0340) * (1 + s_0763_b / kmp_s_0763_br_0340) * (1 + s_0888 / kmp_s_0888r_0340) - 1) / intracellular
- function_86(Keq_r_0345, Vmax_r_0345, intracellular, kmp_s_0446r_0345, kmp_s_0511r_0345, kms_s_0400r_0345, kms_s_0481r_0345, s_0400, s_0446, s_0481, s_0511) = Vmax_r_0345 * (1 / kms_s_0400r_0345)^1 * (1 / kms_s_0481r_0345)^1 * (s_0400^1 * s_0481^1 - s_0446^1 * s_0511^1 / Keq_r_0345) / ((1 + s_0400 / kms_s_0400r_0345) * (1 + s_0481 / kms_s_0481r_0345) + (1 + s_0446 / kmp_s_0446r_0345) * (1 + s_0511 / kmp_s_0511r_0345) - 1) / intracellular
- function_87(Keq_r_0347, Vmax_r_0347, intracellular, kmp_s_0268r_0347, kmp_s_0689r_0347, kmp_s_1082r_0347, kmp_s_1434_br_0347, kms_s_0763_br_0347, kms_s_0963r_0347, kms_s_1087r_0347, kms_s_1160r_0347, s_0268, s_0689, s_0763_b, s_0963, s_1082, s_1087, s_1160, s_1434_b) = Vmax_r_0347 * (1 / kms_s_0763_br_0347)^2 * (1 / kms_s_0963r_0347)^1 * (1 / kms_s_1087r_0347)^3 * (1 / kms_s_1160r_0347)^3 * (s_0763_b^2 * s_0963^1 * s_1087^3 * s_1160^3 - s_0268^1 * s_0689^1 * s_1082^3 * s_1434_b^4 / Keq_r_0347) / ((1 + s_0763_b / kms_s_0763_br_0347) * (1 + s_0963 / kms_s_0963r_0347) * (1 + s_1087 / kms_s_1087r_0347) * (1 + s_1160 / kms_s_1160r_0347) + (1 + s_0268 / kmp_s_0268r_0347) * (1 + s_0689 / kmp_s_0689r_0347) * (1 + s_1082 / kmp_s_1082r_0347) * (1 + s_1434_b / kmp_s_1434_br_0347) - 1) / intracellular
- function_88(Keq_r_0351, Vmax_r_0351, intracellular, kmp_s_0530r_0351, kmp_s_1082r_0351, kms_s_0529r_0351, kms_s_0763_br_0351, kms_s_1087r_0351, s_0529, s_0530, s_0763_b, s_1082, s_1087) = Vmax_r_0351 * (1 / kms_s_0529r_0351)^1 * (1 / kms_s_0763_br_0351)^1 * (1 / kms_s_1087r_0351)^1 * (s_0529^1 * s_0763_b^1 * s_1087^1 - s_0530^1 * s_1082^1 / Keq_r_0351) / ((1 + s_0529 / kms_s_0529r_0351) * (1 + s_0763_b / kms_s_0763_br_0351) * (1 + s_1087 / kms_s_1087r_0351) + (1 + s_0530 / kmp_s_0530r_0351) * (1 + s_1082 / kmp_s_1082r_0351) - 1) / intracellular
- function_89(Keq_r_0352, Vmax_r_0352, intracellular, kmp_s_0529r_0352, kmp_s_0763_br_0352, kmp_s_1096r_0352, kms_s_0530r_0352, kms_s_1091r_0352, s_0529, s_0530, s_0763_b, s_1091, s_1096) = Vmax_r_0352 * (1 / kms_s_0530r_0352)^1 * (1 / kms_s_1091r_0352)^1 * (s_0530^1 * s_1091^1 - s_0529^1 * s_0763_b^1 * s_1096^1 / Keq_r_0352) / ((1 + s_0530 / kms_s_0530r_0352) * (1 + s_1091 / kms_s_1091r_0352) + (1 + s_0529 / kmp_s_0529r_0352) * (1 + s_0763_b / kmp_s_0763_br_0352) * (1 + s_1096 / kmp_s_1096r_0352) - 1) / intracellular
- function_90(Keq_r_0357, Vmax_r_0357, intracellular, kmp_s_0569r_0357, kmp_s_0763_br_0357, kmp_s_1434_br_0357, kms_s_0430r_0357, kms_s_0624r_0357, s_0430, s_0569, s_0624, s_0763_b, s_1434_b) = Vmax_r_0357 * (1 / kms_s_0430r_0357)^1 * (1 / kms_s_0624r_0357)^1 * (s_0430^1 * s_0624^1 - s_0569^1 * s_0763_b^1 * s_1434_b^1 / Keq_r_0357) / ((1 + s_0430 / kms_s_0430r_0357) * (1 + s_0624 / kms_s_0624r_0357) + (1 + s_0569 / kmp_s_0569r_0357) * (1 + s_0763_b / kmp_s_0763_br_0357) * (1 + s_1434_b / kmp_s_1434_br_0357) - 1) / intracellular
- function_91(Keq_r_0360, Vmax_r_0360, intracellular, kmp_s_0446r_0360, kmp_s_0564r_0360, kms_s_0400r_0360, kms_s_0562r_0360, s_0400, s_0446, s_0562, s_0564) = Vmax_r_0360 * (1 / kms_s_0400r_0360)^1 * (1 / kms_s_0562r_0360)^1 * (s_0400^1 * s_0562^1 - s_0446^1 * s_0564^1 / Keq_r_0360) / ((1 + s_0400 / kms_s_0400r_0360) * (1 + s_0562 / kms_s_0562r_0360) + (1 + s_0446 / kmp_s_0446r_0360) * (1 + s_0564 / kmp_s_0564r_0360) - 1) / intracellular
- function_92(Keq_r_0362, Vmax_r_0362, intracellular, kmp_s_0446r_0362, kmp_s_0593r_0362, kms_s_0400r_0362, kms_s_0591r_0362, s_0400, s_0446, s_0591, s_0593) = Vmax_r_0362 * (1 / kms_s_0400r_0362)^1 * (1 / kms_s_0591r_0362)^1 * (s_0400^1 * s_0591^1 - s_0446^1 * s_0593^1 / Keq_r_0362) / ((1 + s_0400 / kms_s_0400r_0362) * (1 + s_0591 / kms_s_0591r_0362) + (1 + s_0446 / kmp_s_0446r_0362) * (1 + s_0593 / kmp_s_0593r_0362) - 1) / intracellular
- function_93(Keq_r_0370, Vmax_r_0370, intracellular, kmp_s_0514r_0370, kmp_s_0763_br_0370, kmp_s_1399r_0370, kms_s_0386r_0370, kms_s_0596r_0370, s_0386, s_0514, s_0596, s_0763_b, s_1399) = Vmax_r_0370 * (1 / kms_s_0386r_0370)^1 * (1 / kms_s_0596r_0370)^1 * (s_0386^1 * s_0596^1 - s_0514^1 * s_0763_b^4 * s_1399^1 / Keq_r_0370) / ((1 + s_0386 / kms_s_0386r_0370) * (1 + s_0596 / kms_s_0596r_0370) + (1 + s_0514 / kmp_s_0514r_0370) * (1 + s_0763_b / kmp_s_0763_br_0370) * (1 + s_1399 / kmp_s_1399r_0370) - 1) / intracellular
- function_94(Keq_r_0371, Vmax_r_0371, intracellular, kmp_s_0596r_0371, kmp_s_0763_br_0371, kmp_s_1207r_0371, kms_s_1215r_0371, kms_s_1434_br_0371, s_0596, s_0763_b, s_1207, s_1215, s_1434_b) = Vmax_r_0371 * (1 / kms_s_1215r_0371)^1 * (1 / kms_s_1434_br_0371)^1 * (s_1215^1 * s_1434_b^1 - s_0596^1 * s_0763_b^2 * s_1207^1 / Keq_r_0371) / ((1 + s_1215 / kms_s_1215r_0371) * (1 + s_1434_b / kms_s_1434_br_0371) + (1 + s_0596 / kmp_s_0596r_0371) * (1 + s_0763_b / kmp_s_0763_br_0371) * (1 + s_1207 / kmp_s_1207r_0371) - 1) / intracellular
- function_95(Keq_r_0374, Vmax_r_0374, intracellular, kmp_s_0801r_0374, kmp_s_1154r_0374, kms_s_0064r_0374, kms_s_1160r_0374, s_0064, s_0801, s_1154, s_1160) = Vmax_r_0374 * (1 / kms_s_0064r_0374)^1 * (1 / kms_s_1160r_0374)^1 * (s_0064^1 * s_1160^1 - s_0801^1 * s_1154^1 / Keq_r_0374) / ((1 + s_0064 / kms_s_0064r_0374) * (1 + s_1160 / kms_s_1160r_0374) + (1 + s_0801 / kmp_s_0801r_0374) * (1 + s_1154 / kmp_s_1154r_0374) - 1) / intracellular
- function_96(Keq_r_0375, Vmax_r_0375, intracellular, kmp_s_0309r_0375, kmp_s_1091r_0375, kms_s_0601r_0375, kms_s_0763_br_0375, kms_s_1096r_0375, s_0309, s_0601, s_0763_b, s_1091, s_1096) = Vmax_r_0375 * (1 / kms_s_0601r_0375)^1 * (1 / kms_s_0763_br_0375)^1 * (1 / kms_s_1096r_0375)^1 * (s_0601^1 * s_0763_b^1 * s_1096^1 - s_0309^1 * s_1091^1 / Keq_r_0375) / ((1 + s_0601 / kms_s_0601r_0375) * (1 + s_0763_b / kms_s_0763_br_0375) * (1 + s_1096 / kms_s_1096r_0375) + (1 + s_0309 / kmp_s_0309r_0375) * (1 + s_1091 / kmp_s_1091r_0375) - 1) / intracellular
- function_97(Keq_r_0381, Vmax_r_0381, intracellular, kmp_s_0064r_0381, kmp_s_1434_br_0381, kms_s_0763_br_0381, kms_s_1073r_0381, s_0064, s_0763_b, s_1073, s_1434_b) = Vmax_r_0381 * (1 / kms_s_0763_br_0381)^1 * (1 / kms_s_1073r_0381)^1 * (s_0763_b^1 * s_1073^1 - s_0064^1 * s_1434_b^1 / Keq_r_0381) / ((1 + s_0763_b / kms_s_0763_br_0381) * (1 + s_1073 / kms_s_1073r_0381) + (1 + s_0064 / kmp_s_0064r_0381) * (1 + s_1434_b / kmp_s_1434_br_0381) - 1) / intracellular
- function_98(Keq_r_0384, Vmax_r_0384, intracellular, kmp_s_0238r_0384, kmp_s_1434_br_0384, kms_s_0018r_0384, s_0018, s_0238, s_1434_b) = Vmax_r_0384 * (1 / kms_s_0018r_0384)^1 * (s_0018^1 - s_0238^1 * s_1434_b^1 / Keq_r_0384) / (1 + s_0018 / kms_s_0018r_0384 + (1 + s_0238 / kmp_s_0238r_0384) * (1 + s_1434_b / kmp_s_1434_br_0384) - 1) / intracellular
- function_99(Keq_r_0385, Vmax_r_0385, intracellular, kmp_s_0058r_0385, kmp_s_1434_br_0385, kms_s_0007r_0385, s_0007, s_0058, s_1434_b) = Vmax_r_0385 * (1 / kms_s_0007r_0385)^1 * (s_0007^1 - s_0058^1 * s_1434_b^1 / Keq_r_0385) / (1 + s_0007 / kms_s_0007r_0385 + (1 + s_0058 / kmp_s_0058r_0385) * (1 + s_1434_b / kmp_s_1434_br_0385) - 1) / intracellular
- function_100(Keq_r_0386, Vmax_r_0386, intracellular, kmp_s_0400r_0386, kmp_s_0735r_0386, kmp_s_0763_br_0386, kms_s_0446r_0386, kms_s_0734r_0386, s_0400, s_0446, s_0734, s_0735, s_0763_b) = Vmax_r_0386 * (1 / kms_s_0446r_0386)^1 * (1 / kms_s_0734r_0386)^1 * (s_0446^1 * s_0734^1 - s_0400^1 * s_0735^1 * s_0763_b^1 / Keq_r_0386) / ((1 + s_0446 / kms_s_0446r_0386) * (1 + s_0734 / kms_s_0734r_0386) + (1 + s_0400 / kmp_s_0400r_0386) * (1 + s_0735 / kmp_s_0735r_0386) * (1 + s_0763_b / kmp_s_0763_br_0386) - 1) / intracellular
- function_101(Keq_r_0387, Vmax_r_0387, intracellular, kmp_s_0605r_0387, kmp_s_0712r_0387, kms_s_0850r_0387, kms_s_1257r_0387, s_0605, s_0712, s_0850, s_1257) = Vmax_r_0387 * (1 / kms_s_0850r_0387)^1 * (1 / kms_s_1257r_0387)^1 * (s_0850^1 * s_1257^1 - s_0605^1 * s_0712^1 / Keq_r_0387) / ((1 + s_0850 / kms_s_0850r_0387) * (1 + s_1257 / kms_s_1257r_0387) + (1 + s_0605 / kmp_s_0605r_0387) * (1 + s_0712 / kmp_s_0712r_0387) - 1) / intracellular
- function_102(Keq_r_0393, Vmax_r_0393, intracellular, kmp_s_0615r_0393, kmp_s_0706r_0393, kms_s_0616r_0393, kms_s_0710r_0393, s_0615, s_0616, s_0706, s_0710) = Vmax_r_0393 * (1 / kms_s_0616r_0393)^1 * (1 / kms_s_0710r_0393)^1 * (s_0616^1 * s_0710^1 - s_0615^1 * s_0706^1 / Keq_r_0393) / ((1 + s_0616 / kms_s_0616r_0393) * (1 + s_0710 / kms_s_0710r_0393) + (1 + s_0615 / kmp_s_0615r_0393) * (1 + s_0706 / kmp_s_0706r_0393) - 1) / intracellular
- function_103(Keq_r_0394, Vmax_r_0394, intracellular, kmp_s_0616r_0394, kmp_s_0763_br_0394, kmp_s_1011r_0394, kms_s_0615r_0394, s_0615, s_0616, s_0763_b, s_1011) = Vmax_r_0394 * (1 / kms_s_0615r_0394)^1 * (s_0615^1 - s_0616^1 * s_0763_b^1 * s_1011^1 / Keq_r_0394) / (1 + s_0615 / kms_s_0615r_0394 + (1 + s_0616 / kmp_s_0616r_0394) * (1 + s_0763_b / kmp_s_0763_br_0394) * (1 + s_1011 / kmp_s_1011r_0394) - 1) / intracellular
- function_104(Keq_r_0398, Vmax_r_0398, intracellular, kmp_s_1243r_0398, kmp_s_1434_br_0398, kms_s_0193r_0398, s_0193, s_1243, s_1434_b) = Vmax_r_0398 * (1 / kms_s_0193r_0398)^1 * (s_0193^1 - s_1243^1 * s_1434_b^1 / Keq_r_0398) / (1 + s_0193 / kms_s_0193r_0398 + (1 + s_1243 / kmp_s_1243r_0398) * (1 + s_1434_b / kmp_s_1434_br_0398) - 1) / intracellular
- function_105(Keq_r_0417, Vmax_r_0417, intracellular, kmp_s_0470r_0417, kmp_s_0514r_0417, kmp_s_0574r_0417, kmp_s_1091r_0417, kmp_s_1434_br_0417, kms_s_0763_br_0417, kms_s_1005r_0417, kms_s_1096r_0417, kms_s_1132r_0417, s_0470, s_0514, s_0574, s_0763_b, s_1005, s_1091, s_1096, s_1132, s_1434_b) = Vmax_r_0417 * (1 / kms_s_0763_br_0417)^3 * (1 / kms_s_1005r_0417)^1 * (1 / kms_s_1096r_0417)^2 * (1 / kms_s_1132r_0417)^1 * (s_0763_b^3 * s_1005^1 * s_1096^2 * s_1132^1 - s_0470^1 * s_0514^1 * s_0574^1 * s_1091^2 * s_1434_b^1 / Keq_r_0417) / ((1 + s_0763_b / kms_s_0763_br_0417) * (1 + s_1005 / kms_s_1005r_0417) * (1 + s_1096 / kms_s_1096r_0417) * (1 + s_1132 / kms_s_1132r_0417) + (1 + s_0470 / kmp_s_0470r_0417) * (1 + s_0514 / kmp_s_0514r_0417) * (1 + s_0574 / kmp_s_0574r_0417) * (1 + s_1091 / kmp_s_1091r_0417) * (1 + s_1434_b / kmp_s_1434_br_0417) - 1) / intracellular
- function_106(Keq_r_0418, Vmax_r_0418, intracellular, kmp_s_0470r_0418, kmp_s_0514r_0418, kmp_s_0968r_0418, kmp_s_1091r_0418, kmp_s_1434_br_0418, kms_s_0574r_0418, kms_s_0763_br_0418, kms_s_1005r_0418, kms_s_1096r_0418, s_0470, s_0514, s_0574, s_0763_b, s_0968, s_1005, s_1091, s_1096, s_1434_b) = Vmax_r_0418 * (1 / kms_s_0574r_0418)^1 * (1 / kms_s_0763_br_0418)^3 * (1 / kms_s_1005r_0418)^1 * (1 / kms_s_1096r_0418)^2 * (s_0574^1 * s_0763_b^3 * s_1005^1 * s_1096^2 - s_0470^1 * s_0514^1 * s_0968^1 * s_1091^2 * s_1434_b^1 / Keq_r_0418) / ((1 + s_0574 / kms_s_0574r_0418) * (1 + s_0763_b / kms_s_0763_br_0418) * (1 + s_1005 / kms_s_1005r_0418) * (1 + s_1096 / kms_s_1096r_0418) + (1 + s_0470 / kmp_s_0470r_0418) * (1 + s_0514 / kmp_s_0514r_0418) * (1 + s_0968 / kmp_s_0968r_0418) * (1 + s_1091 / kmp_s_1091r_0418) * (1 + s_1434_b / kmp_s_1434_br_0418) - 1) / intracellular
- function_107(Keq_r_0419, Vmax_r_0419, intracellular, kmp_s_0470r_0419, kmp_s_0514r_0419, kmp_s_1028r_0419, kmp_s_1091r_0419, kmp_s_1434_br_0419, kms_s_0763_br_0419, kms_s_0968r_0419, kms_s_1005r_0419, kms_s_1096r_0419, s_0470, s_0514, s_0763_b, s_0968, s_1005, s_1028, s_1091, s_1096, s_1434_b) = Vmax_r_0419 * (1 / kms_s_0763_br_0419)^3 * (1 / kms_s_0968r_0419)^1 * (1 / kms_s_1005r_0419)^1 * (1 / kms_s_1096r_0419)^2 * (s_0763_b^3 * s_0968^1 * s_1005^1 * s_1096^2 - s_0470^1 * s_0514^1 * s_1028^1 * s_1091^2 * s_1434_b^1 / Keq_r_0419) / ((1 + s_0763_b / kms_s_0763_br_0419) * (1 + s_0968 / kms_s_0968r_0419) * (1 + s_1005 / kms_s_1005r_0419) * (1 + s_1096 / kms_s_1096r_0419) + (1 + s_0470 / kmp_s_0470r_0419) * (1 + s_0514 / kmp_s_0514r_0419) * (1 + s_1028 / kmp_s_1028r_0419) * (1 + s_1091 / kmp_s_1091r_0419) * (1 + s_1434_b / kmp_s_1434_br_0419) - 1) / intracellular
- function_108(Keq_r_0421, Vmax_r_0421, intracellular, kmp_s_0470r_0421, kmp_s_0514r_0421, kmp_s_1091r_0421, kmp_s_1170r_0421, kmp_s_1434_br_0421, kms_s_0763_br_0421, kms_s_1005r_0421, kms_s_1028r_0421, kms_s_1096r_0421, s_0470, s_0514, s_0763_b, s_1005, s_1028, s_1091, s_1096, s_1170, s_1434_b) = Vmax_r_0421 * (1 / kms_s_0763_br_0421)^3 * (1 / kms_s_1005r_0421)^1 * (1 / kms_s_1028r_0421)^1 * (1 / kms_s_1096r_0421)^2 * (s_0763_b^3 * s_1005^1 * s_1028^1 * s_1096^2 - s_0470^1 * s_0514^1 * s_1091^2 * s_1170^1 * s_1434_b^1 / Keq_r_0421) / ((1 + s_0763_b / kms_s_0763_br_0421) * (1 + s_1005 / kms_s_1005r_0421) * (1 + s_1028 / kms_s_1028r_0421) * (1 + s_1096 / kms_s_1096r_0421) + (1 + s_0470 / kmp_s_0470r_0421) * (1 + s_0514 / kmp_s_0514r_0421) * (1 + s_1091 / kmp_s_1091r_0421) * (1 + s_1170 / kmp_s_1170r_0421) * (1 + s_1434_b / kmp_s_1434_br_0421) - 1) / intracellular
- function_109(Keq_r_0423, Vmax_r_0423, intracellular, kmp_s_0470r_0423, kmp_s_0514r_0423, kmp_s_1091r_0423, kmp_s_1329r_0423, kmp_s_1434_br_0423, kms_s_0763_br_0423, kms_s_1005r_0423, kms_s_1096r_0423, kms_s_1170r_0423, s_0470, s_0514, s_0763_b, s_1005, s_1091, s_1096, s_1170, s_1329, s_1434_b) = Vmax_r_0423 * (1 / kms_s_0763_br_0423)^3 * (1 / kms_s_1005r_0423)^1 * (1 / kms_s_1096r_0423)^2 * (1 / kms_s_1170r_0423)^1 * (s_0763_b^3 * s_1005^1 * s_1096^2 * s_1170^1 - s_0470^1 * s_0514^1 * s_1091^2 * s_1329^1 * s_1434_b^1 / Keq_r_0423) / ((1 + s_0763_b / kms_s_0763_br_0423) * (1 + s_1005 / kms_s_1005r_0423) * (1 + s_1096 / kms_s_1096r_0423) * (1 + s_1170 / kms_s_1170r_0423) + (1 + s_0470 / kmp_s_0470r_0423) * (1 + s_0514 / kmp_s_0514r_0423) * (1 + s_1091 / kmp_s_1091r_0423) * (1 + s_1329 / kmp_s_1329r_0423) * (1 + s_1434_b / kmp_s_1434_br_0423) - 1) / intracellular
- function_110(Keq_r_0425, Vmax_r_0425, intracellular, kmp_s_0470r_0425, kmp_s_0514r_0425, kmp_s_0987r_0425, kmp_s_1091r_0425, kmp_s_1434_br_0425, kms_s_0763_br_0425, kms_s_1005r_0425, kms_s_1096r_0425, kms_s_1329r_0425, s_0470, s_0514, s_0763_b, s_0987, s_1005, s_1091, s_1096, s_1329, s_1434_b) = Vmax_r_0425 * (1 / kms_s_0763_br_0425)^9 * (1 / kms_s_1005r_0425)^3 * (1 / kms_s_1096r_0425)^6 * (1 / kms_s_1329r_0425)^1 * (s_0763_b^9 * s_1005^3 * s_1096^6 * s_1329^1 - s_0470^3 * s_0514^3 * s_0987^1 * s_1091^6 * s_1434_b^3 / Keq_r_0425) / ((1 + s_0763_b / kms_s_0763_br_0425) * (1 + s_1005 / kms_s_1005r_0425) * (1 + s_1096 / kms_s_1096r_0425) * (1 + s_1329 / kms_s_1329r_0425) + (1 + s_0470 / kmp_s_0470r_0425) * (1 + s_0514 / kmp_s_0514r_0425) * (1 + s_0987 / kmp_s_0987r_0425) * (1 + s_1091 / kmp_s_1091r_0425) * (1 + s_1434_b / kmp_s_1434_br_0425) - 1) / intracellular
- function_111(Keq_r_0429, Vmax_r_0429, intracellular, kmp_s_0470r_0429, kmp_s_0514r_0429, kmp_s_0582r_0429, kmp_s_1091r_0429, kmp_s_1434_br_0429, kms_s_0763_br_0429, kms_s_1005r_0429, kms_s_1096r_0429, kms_s_1140r_0429, s_0470, s_0514, s_0582, s_0763_b, s_1005, s_1091, s_1096, s_1140, s_1434_b) = Vmax_r_0429 * (1 / kms_s_0763_br_0429)^3 * (1 / kms_s_1005r_0429)^1 * (1 / kms_s_1096r_0429)^2 * (1 / kms_s_1140r_0429)^1 * (s_0763_b^3 * s_1005^1 * s_1096^2 * s_1140^1 - s_0470^1 * s_0514^1 * s_0582^1 * s_1091^2 * s_1434_b^1 / Keq_r_0429) / ((1 + s_0763_b / kms_s_0763_br_0429) * (1 + s_1005 / kms_s_1005r_0429) * (1 + s_1096 / kms_s_1096r_0429) * (1 + s_1140 / kms_s_1140r_0429) + (1 + s_0470 / kmp_s_0470r_0429) * (1 + s_0514 / kmp_s_0514r_0429) * (1 + s_0582 / kmp_s_0582r_0429) * (1 + s_1091 / kmp_s_1091r_0429) * (1 + s_1434_b / kmp_s_1434_br_0429) - 1) / intracellular
- function_112(Keq_r_0430, Vmax_r_0430, intracellular, kmp_s_0470r_0430, kmp_s_0514r_0430, kmp_s_1091r_0430, kmp_s_1140r_0430, kmp_s_1434_br_0430, kms_s_0380r_0430, kms_s_0763_br_0430, kms_s_1005r_0430, kms_s_1096r_0430, s_0380, s_0470, s_0514, s_0763_b, s_1005, s_1091, s_1096, s_1140, s_1434_b) = Vmax_r_0430 * (1 / kms_s_0380r_0430)^1 * (1 / kms_s_0763_br_0430)^9 * (1 / kms_s_1005r_0430)^3 * (1 / kms_s_1096r_0430)^6 * (s_0380^1 * s_0763_b^9 * s_1005^3 * s_1096^6 - s_0470^3 * s_0514^3 * s_1091^6 * s_1140^1 * s_1434_b^3 / Keq_r_0430) / ((1 + s_0380 / kms_s_0380r_0430) * (1 + s_0763_b / kms_s_0763_br_0430) * (1 + s_1005 / kms_s_1005r_0430) * (1 + s_1096 / kms_s_1096r_0430) + (1 + s_0470 / kmp_s_0470r_0430) * (1 + s_0514 / kmp_s_0514r_0430) * (1 + s_1091 / kmp_s_1091r_0430) * (1 + s_1140 / kmp_s_1140r_0430) * (1 + s_1434_b / kmp_s_1434_br_0430) - 1) / intracellular
- function_113(Keq_r_0437, Vmax_r_0437, intracellular, kmp_s_0434r_0437, kmp_s_0605r_0437, kmp_s_1355r_0437, kms_s_0446r_0437, kms_s_0514r_0437, kms_s_0987r_0437, s_0434, s_0446, s_0514, s_0605, s_0987, s_1355) = Vmax_r_0437 * (1 / kms_s_0446r_0437)^1 * (1 / kms_s_0514r_0437)^1 * (1 / kms_s_0987r_0437)^1 * (s_0446^1 * s_0514^1 * s_0987^1 - s_0434^1 * s_0605^1 * s_1355^1 / Keq_r_0437) / ((1 + s_0446 / kms_s_0446r_0437) * (1 + s_0514 / kms_s_0514r_0437) * (1 + s_0987 / kms_s_0987r_0437) + (1 + s_0434 / kmp_s_0434r_0437) * (1 + s_0605 / kmp_s_0605r_0437) * (1 + s_1355 / kmp_s_1355r_0437) - 1) / intracellular
- function_114(Keq_r_0439, Vmax_r_0439, intracellular, kmp_s_0446r_0439, kmp_s_0514r_0439, kmp_s_1329r_0439, kms_s_0434r_0439, kms_s_0605r_0439, kms_s_1334r_0439, s_0434, s_0446, s_0514, s_0605, s_1329, s_1334) = Vmax_r_0439 * (1 / kms_s_0434r_0439)^1 * (1 / kms_s_0605r_0439)^1 * (1 / kms_s_1334r_0439)^1 * (s_0434^1 * s_0605^1 * s_1334^1 - s_0446^1 * s_0514^1 * s_1329^1 / Keq_r_0439) / ((1 + s_0434 / kms_s_0434r_0439) * (1 + s_0605 / kms_s_0605r_0439) * (1 + s_1334 / kms_s_1334r_0439) + (1 + s_0446 / kmp_s_0446r_0439) * (1 + s_0514 / kmp_s_0514r_0439) * (1 + s_1329 / kmp_s_1329r_0439) - 1) / intracellular
- function_115(Keq_r_0442, Vmax_r_0442, intracellular, kmp_s_0446r_0442, kmp_s_0514r_0442, kmp_s_1132r_0442, kms_s_0434r_0442, kms_s_0605r_0442, kms_s_1140r_0442, s_0434, s_0446, s_0514, s_0605, s_1132, s_1140) = Vmax_r_0442 * (1 / kms_s_0434r_0442)^1 * (1 / kms_s_0605r_0442)^1 * (1 / kms_s_1140r_0442)^1 * (s_0434^1 * s_0605^1 * s_1140^1 - s_0446^1 * s_0514^1 * s_1132^1 / Keq_r_0442) / ((1 + s_0434 / kms_s_0434r_0442) * (1 + s_0605 / kms_s_0605r_0442) * (1 + s_1140 / kms_s_1140r_0442) + (1 + s_0446 / kmp_s_0446r_0442) * (1 + s_0514 / kmp_s_0514r_0442) * (1 + s_1132 / kmp_s_1132r_0442) - 1) / intracellular
- function_116(Keq_r_0464, Vmax_r_0464, intracellular, kmp_s_0470r_0464, kmp_s_0514r_0464, kmp_s_0977r_0464, kmp_s_1091r_0464, kmp_s_1434_br_0464, kms_s_0582r_0464, kms_s_0763_br_0464, kms_s_1005r_0464, kms_s_1096r_0464, s_0470, s_0514, s_0582, s_0763_b, s_0977, s_1005, s_1091, s_1096, s_1434_b) = Vmax_r_0464 * (1 / kms_s_0582r_0464)^1 * (1 / kms_s_0763_br_0464)^3 * (1 / kms_s_1005r_0464)^1 * (1 / kms_s_1096r_0464)^2 * (s_0582^1 * s_0763_b^3 * s_1005^1 * s_1096^2 - s_0470^1 * s_0514^1 * s_0977^1 * s_1091^2 * s_1434_b^1 / Keq_r_0464) / ((1 + s_0582 / kms_s_0582r_0464) * (1 + s_0763_b / kms_s_0763_br_0464) * (1 + s_1005 / kms_s_1005r_0464) * (1 + s_1096 / kms_s_1096r_0464) + (1 + s_0470 / kmp_s_0470r_0464) * (1 + s_0514 / kmp_s_0514r_0464) * (1 + s_0977 / kmp_s_0977r_0464) * (1 + s_1091 / kmp_s_1091r_0464) * (1 + s_1434_b / kmp_s_1434_br_0464) - 1) / intracellular
- function_117(Keq_r_0465, Vmax_r_0465, intracellular, kmp_s_0470r_0465, kmp_s_0514r_0465, kmp_s_1044r_0465, kmp_s_1091r_0465, kmp_s_1434_br_0465, kms_s_0763_br_0465, kms_s_0977r_0465, kms_s_1005r_0465, kms_s_1096r_0465, s_0470, s_0514, s_0763_b, s_0977, s_1005, s_1044, s_1091, s_1096, s_1434_b) = Vmax_r_0465 * (1 / kms_s_0763_br_0465)^3 * (1 / kms_s_0977r_0465)^1 * (1 / kms_s_1005r_0465)^1 * (1 / kms_s_1096r_0465)^2 * (s_0763_b^3 * s_0977^1 * s_1005^1 * s_1096^2 - s_0470^1 * s_0514^1 * s_1044^1 * s_1091^2 * s_1434_b^1 / Keq_r_0465) / ((1 + s_0763_b / kms_s_0763_br_0465) * (1 + s_0977 / kms_s_0977r_0465) * (1 + s_1005 / kms_s_1005r_0465) * (1 + s_1096 / kms_s_1096r_0465) + (1 + s_0470 / kmp_s_0470r_0465) * (1 + s_0514 / kmp_s_0514r_0465) * (1 + s_1044 / kmp_s_1044r_0465) * (1 + s_1091 / kmp_s_1091r_0465) * (1 + s_1434_b / kmp_s_1434_br_0465) - 1) / intracellular
- function_118(Keq_r_0466, Vmax_r_0466, intracellular, kmp_s_0470r_0466, kmp_s_0514r_0466, kmp_s_1091r_0466, kmp_s_1187r_0466, kmp_s_1434_br_0466, kms_s_0763_br_0466, kms_s_1005r_0466, kms_s_1044r_0466, kms_s_1096r_0466, s_0470, s_0514, s_0763_b, s_1005, s_1044, s_1091, s_1096, s_1187, s_1434_b) = Vmax_r_0466 * (1 / kms_s_0763_br_0466)^3 * (1 / kms_s_1005r_0466)^1 * (1 / kms_s_1044r_0466)^1 * (1 / kms_s_1096r_0466)^2 * (s_0763_b^3 * s_1005^1 * s_1044^1 * s_1096^2 - s_0470^1 * s_0514^1 * s_1091^2 * s_1187^1 * s_1434_b^1 / Keq_r_0466) / ((1 + s_0763_b / kms_s_0763_br_0466) * (1 + s_1005 / kms_s_1005r_0466) * (1 + s_1044 / kms_s_1044r_0466) * (1 + s_1096 / kms_s_1096r_0466) + (1 + s_0470 / kmp_s_0470r_0466) * (1 + s_0514 / kmp_s_0514r_0466) * (1 + s_1091 / kmp_s_1091r_0466) * (1 + s_1187 / kmp_s_1187r_0466) * (1 + s_1434_b / kmp_s_1434_br_0466) - 1) / intracellular

This is Stanford2013 - Kinetic model of yeast metabolic network (regulation) (BioModels BIOMD0000000497).

Organism: Saccharomyces cerevisiae
Publication: PMID 24324546
Annotated as: GO:0008152, GO:1901576

Stanford2013 - Kinetic model of yeast metabolic network (standard)
Large-scale model construction based on a logical layering of data such as reaction fluxes, metabolite concentrations, and kinetic constants. This model is built with regulatory information.
This model is described in the article:
Systematic construction of kinetic models from genome-scale metabolic networks.
Stanford NJ, Lubitz T, Smallbone K, Klipp E, Mendes P, Liebermeister W.
PLoS ONE 2013; 8(11): e79195
Abstract:
The quantitative effects of environmental and genetic perturbations on metabolism can be studied in silico using kinetic models. We present a strategy for large-scale model construction based on a logical layering of data such as reaction fluxes, metabolite concentrations, and kinetic constants. The resulting models contain realistic standard rate laws and plausible parameters, adhere to the laws of thermodynamics, and reproduce a predefined steady state. These features have not been simultaneously achieved by previous workflows. We demonstrate the advantages and limitations of the workflow by translating the yeast consensus metabolic network into a kinetic model. Despite crudely selected data, the model shows realistic control behaviour, a stable dynamic, and realistic response to perturbations in extracellular glucose concentrations. The paper concludes by outlining how new data can continuously be fed into the workflow and how iterative model building can assist in directing experiments. (part 11 of 14)